MNXR160663: Metabolism (Formation/Degradation) of PheProArg

Reaction: L-proline + L-arginine + L-phenylalanine = Phenylalanyl-Prolyl-Arginine + 2 H2O
Mass and charge balanced.

The same reaction in each source database:
- BiGG PHEPROARGr (Metabolism (Formation/Degradation) of PheProArg): L-Arginine + L-Phenylalanine + L-Proline = 2 H2O H2O + Phenylalanyl-Prolyl-Arginine
